Pathway: L-threonine biosynthesis
Organism: Vibrio cholerae serotype O1 (strain ATCC 39541 / Classical Ogawa 395 / O395)

Class: Amino-acid biosynthesis

Sub-pathway: L-threonine from L-aspartate
Step 4 of 5: Homoserine kinase, gene thrB (VC0395_A1942), UniProt A5F5R9, EC 2.7.1.39
  L-homoserine + ATP = O-phospho-L-homoserine + ADP + H(+) [RHEA:13985]
  Location: Cytoplasm
  Function: Catalyzes the ATP-dependent phosphorylation of L-homoserine to L-homoserine phosphate.
  Evidence for the pathway: by sequence model
